17 reactions in ModelSEED biochemistry, ordered through shared intermediates.

1. NADPH + H+ + Divinyl chlorophyllide a <=> NADP + Chlorophyllide
  chlorophyllide-a:NADP+ oxidoreductase, rxn04159; EC 1.3.1.75
2. H2O + Chlorophyllide <=> 3-Hydroxyethylchlorophyllide a
  3-hydroxyethylchlorophyllide-a hydro-lyase (chlorophyllide-a-forming), rxn15929; EC 4.2.1.-, 4.2.1.165
3. 2 H+ + 3-Hydroxyethylchlorophyllide a <=> 2-desacetyl-2-hydroxyethyl bacteriochlorophyllide a,
  RXN-8786.c, rxn25148
4. 2-desacetyl-2-hydroxyethyl bacteriochlorophyllide a, <=> H+ + Bacteriochlorophyllide a
  RXN-8787.c, rxn25149
5. Geranylgeranyl diphosphate + Bacteriochlorophyllide a <=> PPi + geranylgeranyl-bacteriochlorophyll a
  RXN-8788.c, rxn25150; EC 2.5.1.133
6. NADPH + H+ + geranylgeranyl-bacteriochlorophyll a <=> NADP + dihydrogeranylgeranyl-bacteriochlorophyll a
  RXN-8789.c, rxn25152
7. NADPH + H+ + dihydrogeranylgeranyl-bacteriochlorophyll a <=> NADP + tetrahydrogeranylgeranyl-bacteriochlorophyll a
  RXN-8790.c, rxn25153
8. NADPH + H+ + tetrahydrogeranylgeranyl-bacteriochlorophyll a <=> NADP + Bacterio-chlorophyll a
  RXN-8791.c, rxn25154
9. NADPH + H+ => NADP + Chlorophyllide
  unnamed reaction, rxn44224; EC 1.3.1.75
10. H2O + ATP + H+ + Chlorophyllide <=> ADP + Phosphate + 3-Vinylbacteriochlorophyllide a
  RXN-8792.c, rxn25155
11. H2O + 3-Vinylbacteriochlorophyllide a <=> 2-desacetyl-2-hydroxyethyl bacteriochlorophyllide a,
  RXN-8793.c, rxn25156
12. ADP + Phosphate + 2-desacetyl-2-hydroxyethyl bacteriochlorophyllide a, + 2 Oxidized-ferredoxins <=> H2O + ATP + H+ + 3-Hydroxyethylchlorophyllide a + 2 Reduced-ferredoxins
  unnamed reaction, rxn43914
13. NAD + 3-Hydroxyethylchlorophyllide a <=> NADH + H+ + 3-acetyl-3-devinylchlorophyllide a
  unnamed reaction, rxn41456; EC 1.1.1.396
14. Chlorophyllide + 2 Oxidized-ferredoxins <=> 2 H+ + 2 Reduced-ferredoxins
  unnamed reaction, rxn41329; EC 1.3.7.13
15. ADP + Phosphate + Bacteriochlorophyllide a + 2 Oxidized-ferredoxins <=> H2O + ATP + 2 H+ + 2 Reduced-ferredoxins + 3-acetyl-3-devinylchlorophyllide a
  unnamed reaction, rxn43296; EC 1.3.7.15
16. ADP + Phosphate + 3-Vinylbacteriochlorophyllide a + 2 Oxidized-ferredoxins <=> H2O + ATP + H+ + Chlorophyllide + 2 Reduced-ferredoxins
  unnamed reaction, rxn43800
17. NAD + 2-desacetyl-2-hydroxyethyl bacteriochlorophyllide a, <=> NADH + Bacteriochlorophyllide a
  unnamed reaction, rxn46757

The MetaCyc pathway above is bacteriochlorophyll a biosynthesis.
Classes: Chlorophyll a Biosynthesis; Chlorophyll Biosynthesis; Porphyrin Compound Biosynthesis; Cofactor, Prosthetic Group, Electron Carrier, and Vitamin Biosynthesis
Contained in: superpathway of bacteriochlorophyll a biosynthesis